Pathway figure: S‐Nitrosylation of NOTCH1 Regulates Mesenchymal Stem Cells Differentiation Into Hepatocyte‐Like Cells by Inhibiting Notch Signalling Pathway
Paper: S‐Nitrosylation of NOTCH1 Regulates Mesenchymal Stem Cells Differentiation Into Hepatocyte‐Like Cells by Inhibiting Notch Signalling Pathway. Xuesong Wang, et al. J Cell Mol Med. 2024 Dec;28(23). PMC11629812, F6
Candidate Homo sapiens genes, from OCR of the figure and alias matching: NOTCH1, HES1, JAG1

Caption: The schematic diagram illustrates that the increase in NO content during the differentiation of MSCs into HLCs is due to the high expression of iNOS and that NO causes S‐nitrosative modification of the extracellular domain of NECD, which leads to the reduction in the expression level of NOTCH1, thereby inhibiting the Notch signalling pathway. Inhibition of the Notch signalling pathway promotes the process of hepatogenic differentiation. During the whole differentiation process, due to the presence of NO, SNO‐NOTCH1 and NOTCH1 are like in a Yin and Yang relationship, but closely linked
